Ectoine Biosynthesis in an unnamed organism
Subsystem of  (BioModels MODEL2408040001), a genome-scale metabolic model of an unnamed organism. It holds 4 reactions and 5 genes.

reaction | equation | compartment | EC | gene rule | PMID
L-2,4-diaminobutyrate acetyltransferase | Acetyl-CoA + L-2,4-Diaminobutanoate → CoA + N4-acetyl-L-2.4-diaminobutanoate | cytoplasm | 2.3.1.178 | SCO1864 | -
L-ectoine synthase | N4-acetyl-L-2.4-diaminobutanoate → H+ + H2O + L-ectoine | cytoplasm | 4.2.1.108 | SCO1866 | -
Ectoine hydroxylase | H+ + O2 + NADH + L-ectoine → H2O + NAD+ + 5-hydroxyectoine | cytoplasm | - | SCO1867 | -
DABA aminotransferase | H+ + 2-Oxoglutarate + L-2,4-Diaminobutanoate ⇌ L-Glutamate + L-Aspartate 4-semialdehyde | cytoplasm | 2.6.1.76 | SCO1865 or SCO5799 | -

Genes: SCO1864, SCO1865, SCO5799, SCO1867, SCO1866